Text mining of the figure suggests these Homo sapiens genes: STAT5A, JAK2, PRL, STAT5B, SOCS3

Caption: The potential molecular regulation mechanisms during the synthesis of pigeon crop milk (; ; ; ,). (1) Insulin and (2) Leu are promote crop growth and crop milk production through TORC1 signaling pathway to guide protein synthesis. (3) Met elevated the serum prolactin (PRL) concentration and upregulated the protein level of prolactin receptor, JAK2-STAT5 signaling pathway, and improved the crop relative weight, crop milk protein level. (4) AMPK signaling pathway is activated in the crop tissues of male incubation period.
Paper: Chemical composition of pigeon crop milk and factors affecting its production: a review. Cheng-long Jin, et al. Poult Sci. 2023 Jun;102(6):102681. PMC10149254, F5
Pathway figure: Chemical composition of pigeon crop milk and factors affecting its production: a review
